Organism: Homo sapiens

Complexes listed under this subunit:
- [this subunit] x3 [PDB; PDB:6ssw, PDB:6sss, PDB:6ssr, PDB:6ssu]

Subunit: MGST2